SNX9 (Homo sapiens): relations recorded in Comparative Toxicogenomics Database
Pathway Commons computed the links between genes from records about chemicals. Many just mean that two genes share a chemical or a treatment in the cited papers.

SNX9 has its state changed by AQP7 [PMID 11972053, 32406909]; AQP9 [PMID 11972053, 19341753, 32406909]; AS3MT [PMID 28537708, 32406909]; CTSL [PMID 23968587, 32406909]; GSTO1 [PMID 16930657, 32406909]; PNP [PMID 12928150, 19248796, 32406909]; SLCO1B1 [PMID 16479312, 32406909].
SNX9 is affected by (-)-epigallocatechin 3-gallate [PMID 22079256]; 1-chloro-2,4-dinitrobenzene [PMID 17374397]; 17beta-estradiol [PMID 19167446]; 2,2',4,4'-Tetrabromodiphenyl ether [PMID 31675489]; 2,4,6-tribromophenol [PMID 31675489]; 2,4-dibromophenyl 2,4,6-tribromophenyl ether [PMID 31675489]; 4-(ethoxymethylene)-2-phenyloxazol-5-one [PMID 17374397]; Bisphenol B [PMID 34186270]; CGP 52608 [PMID 28238834]; Enterolactone [PMID 19167446]; FR900359 [PMID 37730182]; Lactic Acid [PMID 30851411]; N(alpha)-methyl-L-tryptophan [PMID 31054353]; arsenite(3-) [PMID 32406909]; benzo[a]pyrene [PMID 27901495, 30157460]; benzo[a]pyrene diol epoxide I [PMID 19150397, 20018196]; benzoates [PMID 29472718]; bisphenol A [PMID 28505145, 31601247, 33376534]; caffeine [PMID 35688186]; calcitriol [PMID 16002434]; copper(II) sulfate [PMID 19549813]; coumarin [PMID 35688186]; coumestrol [PMID 19167446]; crocidolite asbestos [PMID 24160326]; cyclosporin A [PMID 19770486, 20106945, 25562108].
SNX9 is affected by ivermectin [PMID 32959892]; menadione [PMID 20044591]; nickel sulfate [PMID 17374397]; phenobarbital [PMID 19159669]; potassium chromate [PMID 22079256]; potassium dichromate [PMID 23718831]; thimerosal [PMID 27188386]; urethane [PMID 28818685]; valproic acid [PMID 23179753, 25979313, 29154799]; vorinostat [PMID 27188386].
SNX9 is in a complex with G3BP1; RORA.